Organism: Homo sapiens

Ligands in cell-cell communication lists:
1. PTPRD (Receptor-type tyrosine-protein phosphatase delta): listed by ConnectomeDB2025; most lists have ligand and receptor the other way round; PMID 23345436
2. PTPRS (Receptor-type tyrosine-protein phosphatase S): listed by ConnectomeDB2025; most lists have ligand and receptor the other way round; PMID 23345436

Receptor: SLITRK1
Protein name: SLIT and NTRK-like protein 1